Pathway figure: Androgen receptor signaling axis and potential androgen-dependent and independent mechanisms of disease progression
Paper: CTC-derived AR-V7 detection as a prognostic and predictive biomarker in advanced prostate cancer. Diogo A. Bastos, et al. Expert Rev Mol Diagn. 2018 Feb;18(2):155-163. PMC6088794, F1
Text mining of the figure suggests these Homo sapiens genes: AR, PTEN, MTOR, MDM2
Text mining of the figure suggests these Mus musculus genes: Ar, Pten, Mtor, Mdm2, pr

Caption: Figure 1 highlights the androgen receptor (AR)-signaling axis, with conversion of testosterone to dihydrotestosterone (DHT) by the 5α-reductase enzyme, and subsequent AR activation, dimerization, nuclear translocation and activation of transcriptional activation of target genes. The figure summarizes potential mechanisms of resistance to AR-signaling inhibitors by using a schematic representation of a prostate cancer cell. Not shown are multiple additional androgen/AR-independent mechanisms of escape including activated Wnt pathway signaling, loss of the RB1 and/or TP53 genes, overexpression of DNA repair pathways proteins including PARP1 and DNA-PK, epigenetic dysregulation (e.g. via EZH2 overexpression), and neuroendocrine/small cell transformation.Abbreviations: CYP17: cytochrome P450 17alpha-hydroxylase; PI3K: phosphoinositide 3-kinase; AKT: protein kinase B; PTEN: phosphatase and tensin homolog; mTOR: mammalian target of rapamycin; NF-kB: nuclear factor kappa B; MDM2: mouse double minute 2 homolog; AR-V: AR splice variant; P: progesterone; PR: progesterone receptor; G: glucocorticoid; GR: glucocorticoid receptor.
